Organism: Homo sapiens

Regulation collected from pathway and interaction resources:
ATM (Serine-protein kinase ATM) acts on [this gene product] [HPRD, PhosphoSite, REACH, SPIKE, Sparser, iPTMnet, phosphoELM; PMID 21219611, 17525332, 20693977]
CSNK2A1 (Casein kinase II subunit alpha) acts on [this gene product] [HINT, PhosphoSite; PMID 32707033, 35271311, 29907651]
PARP1 (Poly [ADP-ribose] polymerase 1) activates [this gene product] [BioGRID, HINT, SPIKE; PMID 26565020, 35271311, 20693977]
ATR (Serine/threonine-protein kinase ATR) acts on [this gene product] [HPRD, PhosphoPoint, SPIKE; PMID 10545197, 17478428]
CDK2 (Cyclin-dependent kinase 2) acts on [this gene product] [HPRD, NetworKIN, PhosphoSite, iPTMnet, phosphoELM; PMID 17570479]
MBD2 (Methyl-CpG-binding domain protein 2) represses transcription of [this gene product] [ExTRI, HOCOMOCO, SIGNOR, TRRUST, DoRothEA confidence C; PMID 23071088]
ZNF410 (Zinc finger protein 410) induces transcription of [this gene product] [GOA; PMID 33859416]
Small molecules without a cited paper, each acts on [this gene product]: 5311 [CancerDrugsDB]
Phosphorylation at Ser308 by CSNK2A1 [PhosphoSite]
Phosphorylation at Ser310 by CSNK2A1 [PhosphoSite]
Phosphorylation at Ser428 by CSNK2A1 [PhosphoSite]
Phosphorylation at Thr529 by CDK2 [HPRD, PhosphoSite, phosphoELM]
Phosphorylation at Ser531 by CDK2 [HPRD, PhosphoSite, phosphoELM]
Phosphorylation at Ser1349 by ATM [HPRD, PhosphoSite, REACH, Sparser, phosphoELM; PMID 21219611]
Binding partners, no direction known: [this gene product] [BioGRID, HINT; PMID 22575888, 36473839]; H3C3 [HINT, Lit-BM-17; PMID 21278251, 24576085, 32251276, 26527279]; HDAC1 [BioGRID, HINT, HPRD, IntAct; PMID 20693977, 27616479, 10220385, 21258344, 23752268, 28977666, 33961781, 35271311, 9790534, 9804427]; HDAC2 [HINT, SPIKE; PMID 21258344, 23752268, 28977666, 35271311, 10545197]; MBD3 [HINT, Lit-BM-17; PMID 25123934, 28977666, 21670149, 25247294]; MTA2 [HINT, IntAct; PMID 20693977, 28977666]; RBBP7 [HINT, IntAct; PMID 28977666, 33961781, 9790534]; SMARCA4 [HINT, HPRD, IntAct, Lit-BM-17; PMID 14530259, 28977666, 35271311, 35512704, 11003653, 16217013]; TRIM27 [HPRD, Lit-BM-17; PMID 14530259]

Intercellular roles and location: intracellular

Target: CHD4
Identifier: Q14839
Protein name: ATP-dependent chromatin remodeler CHD4